Pathway figure: The polyphenols’ major mechanisms of action on colorectal cancer (CRC) cells
Paper: Chemoprevention of Colorectal Cancer by Dietary Compounds. Teodora Costea, et al. Int J Mol Sci. 2018 Dec;19(12):3787. PMC6321468, F1
Possible Homo sapiens genes, matched automatically to the figure's text: CTNNB1, MT-CO2, CDK2

Caption: Schematic representation of the polyphenols’ major mechanisms of action on colorectal cancer (CRC) cells. Polyphenols: (i) Determine cell cycle arrest by downregulating cyclin-dependent kinase 2, 4 (CDK 2, 4), (ii) induce apoptosis by upregulating B cell lymphoma 2 associated protein X and B cell lymphoma 2 (Bax-Bcl-2), caspase-3 and caspase-8, (iii) inhibit cell adhesion and migration through the downregulation of matrix metalloproteinase 9 (MMP-9) and cyclooxygenase 2 (COX2) and (iv) stop tumor initiation by altering nuclear factor kappa-light-chain-enhancer of B cells (NF-kb)/β-catenin signaling pathway.
